Kinetic measurements of one enzymatic reaction
Bacillus cereus: Acting on amino acids and derivatives (EC 5.1.1), BC_0371 (Q81IL5). Source: Prediction and assignment of function for a divergent N-succinyl amino acid racemase (PMID 17603539).
  - reverse direction; cofactor Mg2+; recombinant; pH 8, 25 °C; kcat/Km(L-Alanyl-D-lysine) 17 M^-1 s^-1, kcat 0.05 s^-1, concentration(Mg2+) 0.01 M, Km(L-Alanyl-D-lysine) 0.0029 M
Thermotoga maritima: Acting on amino acids and derivatives (EC 5.1.1), TM_0006 (Q9WXM1). Source: Discovery of a dipeptide epimerase enzymatic function guided by homology modeling and virtual screening (PMID 19000819).
  - forward direction; rate law Michaelis-Menten; recombinant; pH 7.5, 28 °C; kcat/Km(L-Alanyl-L-lysine) 360 ± 15 M^-1 s^-1, Km(L-Alanyl-L-lysine) 0.013 ± 0.0045 M, kcat 4.6 ± 1.7 s^-1

Reaction: L-Alanyl-L-lysine <-> L-Alanyl-D-lysine (SABIO-RK)
MetaNetX Reaction: MNXR131003